Possible Homo sapiens genes, matched automatically to the figure's text: MMP14, SHH, PLET1
Possible Mus musculus genes, matched automatically to the figure's text: Mmp14, Shh, Il1, Plet1

Caption: Interactions between pulmonary epithelial cells and other cell types. (A) Epithelial cells and endothelial cells: During the early stages of lung development, pulmonary endothelial cells regulate epithelial differentiation and influence its branching morphology via the VEGF or Flk-1 signaling pathway. Upon entry into the alveolarization stage, pulmonary endothelial cells secrete factors such as MMP14 to mediate the process of alveolar regeneration. In homeostasis maintenance, Car4+ endothelial cells are crucial for regulating the expansion of alveolar lumens; meanwhile, the VEGFA signal secreted by AT1 cells exerts a reciprocal regulatory effect on the specification and differentiation of Car4+ endothelial cells. (B) Epithelial cells and Mesenchymal cells:During the early stages of embryonic development, FGF and BMP signaling molecules expressed by mesenchymal cells in the ventral mesoderm dictate the differentiation pattern of lung epithelium along the anterior-posterior and dorsoventral axes. With the specification of lung buds, mesenchymal cells secrete FGF to initiate and regulate the growth and branching of lung buds. During this process, negative regulatory factors within epithelial cells attenuate their own responsiveness to FGF signaling; meanwhile, SHH secreted by epithelial cells can directly inhibit the transcription of FGF10 in mesenchymal cells, thereby forming a negative feedback regulation on the FGF10 signaling pathway. Subsequently, epithelial cells instruct mesenchymal cells to differentiate into AF1 via the Hippo-Yap signaling pathway. In turn, AF1 can maintain the niche of AT2 stem cells by secreting lipid metabolism-related factors. Epithelial-mesenchymal transition (EMT), as another core biological process, also serves as a key driving force for tissue remodeling and repair. (C) Epithelial cells and Immune cells:During the development of the human fetal lung, myeloid immune cells promote stem cells to terminate self-renewal and differentiate into basal cells via IL-1β, thereby driving the differentiation of the epithelial lineage. In the maintenance of lung tissue homeostasis, alveolar macrophages and AT2 cells form a functional symbiosis to prevent pulmonary alveolar proteinosis and maintain immune tolerance. Upon tissue injury, the immune-epithelial crosstalk network immediately switches to the repair mode, where macrophages activate AT2 cell proliferation by secreting Plet1 to drive tissue repair. Created with BioRender.com
Paper: Transcriptional coordination in multicellular lineage differentiation during lung organogenesis: deciphering the role of epithelial cells as a microenvironmental regulatory hub. Chunyan Zhang, et al. Front Cell Dev Biol. 2026 Feb 20;14(NA). PMC12963316, F6
Pathway figure: Interactions between pulmonary epithelial cells and other cell types
